EC 4.2.1.130: D-lactate dehydratase (BRENDA) (part 4 of 4)
Reaction: (R)-lactate = 2-oxopropanal + H2O

Protein in Schaalia georgiae: HMPREF1317_1643 (J1HHW5) [Kumar 2021]
Natural substrates and products in Schaalia georgiae: 2-oxopropanal + H2O -> (R)-lactate [Kumar 2021]
Function in Schaalia georgiae: evolution (evolution of glyoxalase III enzymes across prokaryotes and eukaryotes, with special emphasis on plants. GLYIII proteins are characterized by the presence of DJ-1_PfpI domains thereby, belonging to the DJ-1_PfpI protein superfamily. The analysis delineates evolution of double DJ-1_PfpI domains in plant GLYIII. Based on sequence and structural characteristics, plant GLYIII enzymes can be categorized into three different clusters, which followed different evolutionary trajectories. Glyoxalase III proteins from monocots and dicots group separately in each cluster and the each of the two domains of these proteins also cluster differentially. Glyoxalase III proteins have undergone significant evolutionary changes in plants, which is likely to confer diversity and flexibility in their functions) [Kumar 2021]; physiological function (glyoxalase III proteins in different systems demonstrate diverse functional capacities and play a vital role in oxidative stress response) [Kumar 2021]
Localisation in Schaalia georgiae: cytoplasm [Kumar 2021]
Names used in Schaalia georgiae: GLYIII1 [Kumar 2021]; glyoxalase III [Kumar 2021]

Protein in Schizosaccharomyces japonicus: SJAG_02106 (B6JZR1) [Kumar 2021]
Natural substrates and products in Schizosaccharomyces japonicus: 2-oxopropanal + H2O -> (R)-lactate [Kumar 2021]
Function in Schizosaccharomyces japonicus: evolution (evolution of glyoxalase III enzymes across prokaryotes and eukaryotes, with special emphasis on plants. GLYIII proteins are characterized by the presence of DJ-1_PfpI domains thereby, belonging to the DJ-1_PfpI protein superfamily. The analysis delineates evolution of double DJ-1_PfpI domains in plant GLYIII. Based on sequence and structural characteristics, plant GLYIII enzymes can be categorized into three different clusters, which followed different evolutionary trajectories. Glyoxalase III proteins from monocots and dicots group separately in each cluster and the each of the two domains of these proteins also cluster differentially. Glyoxalase III proteins have undergone significant evolutionary changes in plants, which is likely to confer diversity and flexibility in their functions) [Kumar 2021]; physiological function (glyoxalase III proteins in different systems demonstrate diverse functional capacities and play a vital role in oxidative stress response) [Kumar 2021]
Localisation in Schizosaccharomyces japonicus: cytoplasm [Kumar 2021]
Names used in Schizosaccharomyces japonicus: GLYIII1 [Kumar 2021]; glyoxalase III [Kumar 2021]

Protein in Selaginella moellendorffii: SELMODRAFT_227351 (D8QW13) [Kumar 2021]
Natural substrates and products in Selaginella moellendorffii: 2-oxopropanal + H2O -> (R)-lactate [Kumar 2021]
Function in Selaginella moellendorffii: evolution (evolution of glyoxalase III enzymes across prokaryotes and eukaryotes, with special emphasis on plants. GLYIII proteins are characterized by the presence of DJ-1_PfpI domains thereby, belonging to the DJ-1_PfpI protein superfamily. The analysis delineates evolution of double DJ-1_PfpI domains in plant GLYIII. Based on sequence and structural characteristics, plant GLYIII enzymes can be categorized into three different clusters, which followed different evolutionary trajectories. Glyoxalase III proteins from monocots and dicots group separately in each cluster and the each of the two domains of these proteins also cluster differentially. Glyoxalase III proteins have undergone significant evolutionary changes in plants, which is likely to confer diversity and flexibility in their functions) [Kumar 2021]; physiological function (glyoxalase III proteins in different systems demonstrate diverse functional capacities and play a vital role in oxidative stress response) [Kumar 2021]
Localisation in Selaginella moellendorffii: cytoplasm [Kumar 2021]
Names used in Selaginella moellendorffii: GLYIII1 [Kumar 2021]; glyoxalase III [Kumar 2021]

Protein in Spiroplasma chrysopicola: SCHRY_v1c05550 (R4U3R9) [Kumar 2021]
Natural substrates and products in Spiroplasma chrysopicola: 2-oxopropanal + H2O -> (R)-lactate [Kumar 2021]
Function in Spiroplasma chrysopicola: evolution (evolution of glyoxalase III enzymes across prokaryotes and eukaryotes, with special emphasis on plants. GLYIII proteins are characterized by the presence of DJ-1_PfpI domains thereby, belonging to the DJ-1_PfpI protein superfamily. The analysis delineates evolution of double DJ-1_PfpI domains in plant GLYIII. Based on sequence and structural characteristics, plant GLYIII enzymes can be categorized into three different clusters, which followed different evolutionary trajectories. Glyoxalase III proteins from monocots and dicots group separately in each cluster and the each of the two domains of these proteins also cluster differentially. Glyoxalase III proteins have undergone significant evolutionary changes in plants, which is likely to confer diversity and flexibility in their functions) [Kumar 2021]; physiological function (glyoxalase III proteins in different systems demonstrate diverse functional capacities and play a vital role in oxidative stress response) [Kumar 2021]
Localisation in Spiroplasma chrysopicola: cytoplasm [Kumar 2021]
Names used in Spiroplasma chrysopicola: GLYIII1 [Kumar 2021]; glyoxalase III [Kumar 2021]

Protein in Synechococcus sp.: K9SQE8 [Kumar 2021]
Natural substrates and products in Synechococcus sp.: 2-oxopropanal + H2O -> (R)-lactate [Kumar 2021]
Function in Synechococcus sp.: evolution (evolution of glyoxalase III enzymes across prokaryotes and eukaryotes, with special emphasis on plants. GLYIII proteins are characterized by the presence of DJ-1_PfpI domains thereby, belonging to the DJ-1_PfpI protein superfamily. The analysis delineates evolution of double DJ-1_PfpI domains in plant GLYIII. Based on sequence and structural characteristics, plant GLYIII enzymes can be categorized into three different clusters, which followed different evolutionary trajectories. Glyoxalase III proteins from monocots and dicots group separately in each cluster and the each of the two domains of these proteins also cluster differentially. Glyoxalase III proteins have undergone significant evolutionary changes in plants, which is likely to confer diversity and flexibility in their functions) [Kumar 2021]; physiological function (glyoxalase III proteins in different systems demonstrate diverse functional capacities and play a vital role in oxidative stress response) [Kumar 2021]
Localisation in Synechococcus sp.: cytoplasm [Kumar 2021]
Names used in Synechococcus sp.: GLYIII1 [Kumar 2021]; glyoxalase III [Kumar 2021]

Protein in Thalassiosira pseudonana: THAPSDRAFT_31785 (B8BUW9) [Kumar 2021]
Natural substrates and products in Thalassiosira pseudonana: 2-oxopropanal + H2O -> (R)-lactate [Kumar 2021]
Function in Thalassiosira pseudonana: evolution (evolution of glyoxalase III enzymes across prokaryotes and eukaryotes, with special emphasis on plants. GLYIII proteins are characterized by the presence of DJ-1_PfpI domains thereby, belonging to the DJ-1_PfpI protein superfamily. The analysis delineates evolution of double DJ-1_PfpI domains in plant GLYIII. Based on sequence and structural characteristics, plant GLYIII enzymes can be categorized into three different clusters, which followed different evolutionary trajectories. Glyoxalase III proteins from monocots and dicots group separately in each cluster and the each of the two domains of these proteins also cluster differentially. Glyoxalase III proteins have undergone significant evolutionary changes in plants, which is likely to confer diversity and flexibility in their functions) [Kumar 2021]; physiological function (glyoxalase III proteins in different systems demonstrate diverse functional capacities and play a vital role in oxidative stress response) [Kumar 2021]
Localisation in Thalassiosira pseudonana: cytoplasm [Kumar 2021]
Names used in Thalassiosira pseudonana: GLYIII1 [Kumar 2021]; glyoxalase III [Kumar 2021]

Protein in Toxoplasma gondii: TGME49_281490 (S8GP52) [Kumar 2021]
Natural substrates and products in Toxoplasma gondii: 2-oxopropanal + H2O -> (R)-lactate [Kumar 2021]
Function in Toxoplasma gondii: evolution (evolution of glyoxalase III enzymes across prokaryotes and eukaryotes, with special emphasis on plants. GLYIII proteins are characterized by the presence of DJ-1_PfpI domains thereby, belonging to the DJ-1_PfpI protein superfamily. The analysis delineates evolution of double DJ-1_PfpI domains in plant GLYIII. Based on sequence and structural characteristics, plant GLYIII enzymes can be categorized into three different clusters, which followed different evolutionary trajectories. Glyoxalase III proteins from monocots and dicots group separately in each cluster and the each of the two domains of these proteins also cluster differentially. Glyoxalase III proteins have undergone significant evolutionary changes in plants, which is likely to confer diversity and flexibility in their functions) [Kumar 2021]; physiological function (glyoxalase III proteins in different systems demonstrate diverse functional capacities and play a vital role in oxidative stress response) [Kumar 2021]
Localisation in Toxoplasma gondii: cytoplasm [Kumar 2021]
Names used in Toxoplasma gondii: GLYIII1 [Kumar 2021]; glyoxalase III [Kumar 2021]

Protein in Verrucomicrobiia bacterium: B5JP08 [Kumar 2021]
Natural substrates and products in Verrucomicrobiia bacterium: 2-oxopropanal + H2O -> (R)-lactate [Kumar 2021]
Function in Verrucomicrobiia bacterium: evolution (evolution of glyoxalase III enzymes across prokaryotes and eukaryotes, with special emphasis on plants. GLYIII proteins are characterized by the presence of DJ-1_PfpI domains thereby, belonging to the DJ-1_PfpI protein superfamily. The analysis delineates evolution of double DJ-1_PfpI domains in plant GLYIII. Based on sequence and structural characteristics, plant GLYIII enzymes can be categorized into three different clusters, which followed different evolutionary trajectories. Glyoxalase III proteins from monocots and dicots group separately in each cluster and the each of the two domains of these proteins also cluster differentially. Glyoxalase III proteins have undergone significant evolutionary changes in plants, which is likely to confer diversity and flexibility in their functions) [Kumar 2021]; physiological function (glyoxalase III proteins in different systems demonstrate diverse functional capacities and play a vital role in oxidative stress response) [Kumar 2021]
Localisation in Verrucomicrobiia bacterium: cytoplasm [Kumar 2021]
Names used in Verrucomicrobiia bacterium: GLYIII1 [Kumar 2021]; glyoxalase III [Kumar 2021]

Protein in Winmispira thermophila: E0RPI3 [Kumar 2021]
Natural substrates and products in Winmispira thermophila: 2-oxopropanal + H2O -> (R)-lactate [Kumar 2021]
Function in Winmispira thermophila: evolution (evolution of glyoxalase III enzymes across prokaryotes and eukaryotes, with special emphasis on plants. GLYIII proteins are characterized by the presence of DJ-1_PfpI domains thereby, belonging to the DJ-1_PfpI protein superfamily. The analysis delineates evolution of double DJ-1_PfpI domains in plant GLYIII. Based on sequence and structural characteristics, plant GLYIII enzymes can be categorized into three different clusters, which followed different evolutionary trajectories. Glyoxalase III proteins from monocots and dicots group separately in each cluster and the each of the two domains of these proteins also cluster differentially. Glyoxalase III proteins have undergone significant evolutionary changes in plants, which is likely to confer diversity and flexibility in their functions) [Kumar 2021]; physiological function (glyoxalase III proteins in different systems demonstrate diverse functional capacities and play a vital role in oxidative stress response) [Kumar 2021]
Localisation in Winmispira thermophila: cytoplasm [Kumar 2021]
Names used in Winmispira thermophila: GLYIII1 [Kumar 2021]; glyoxalase III [Kumar 2021]

Protein in Schizosaccharomyces pombe 972: hsp3101 (O74914) [Zhao 2014]
Natural substrates and products in Schizosaccharomyces pombe 972: (R)-lactate -> 2-oxopropanal + H2O (glyoxalase III (GLO3) converts methylglyoxal directly into D-lactate in a single step, independent of glutathione GSH) [Zhao 2014]; acetate -> 2-oxoethanal + H2O [Zhao 2014]
Substrates and products in Schizosaccharomyces pombe 972: (R)-lactate -> 2-oxopropanal + H2O [Zhao 2014]

Protein in Arabidopsis thaliana Col-0: DJ1C (Q8VY09), DJ1A (Q9FPF0), DJ1F (Q9M1G8), DJ1B (Q9MAH3), DJ1E (Q9ZV19) [Kwon 2013]
Natural substrates and products in Arabidopsis thaliana Col-0: 2-oxopropanal + H2O -> (R)-lactate [Kwon 2013]; glyoxal + H2O -> acetate [Kwon 2013]

Protein in Escherichia coli AB1157: studied in [Okado-Matsumoto 2000]
Natural substrates and products in Escherichia coli AB1157: methylglyoxal + H2O -> (R)-lactate [Okado-Matsumoto 2000]

Protein in Saccharomyces cerevisiae ATCC 204508: HSP31 (Q04432) [Natkanska 2017, Melvin 2017]
Natural substrates and products in Saccharomyces cerevisiae ATCC 204508: methylglyoxal + H2O -> (R)-lactate [Melvin 2017]

Protein in Staphylococcus aureus ATCC 700699: hchA (P64312) [Kim 2017]
Natural substrates and products in Staphylococcus aureus ATCC 700699: methylglyoxal + H2O -> (R)-lactate [Kim 2017]

Protein in Alkalidesulfovibrio alkalitolerans DSM 16529: dsat_0190 (S7TBV8) [Kumar 2021]
Natural substrates and products in Alkalidesulfovibrio alkalitolerans DSM 16529: 2-oxopropanal + H2O -> (R)-lactate [Kumar 2021]

Protein in Cetobacterium somerae ATCC BAA-474: HMPREF0202_01154 (U7VB12), HMPREF0202_01812 (U7V9C1) [Kumar 2021]
Natural substrates and products in Cetobacterium somerae ATCC BAA-474: 2-oxopropanal + H2O -> (R)-lactate [Kumar 2021]

Protein in Colletotrichum gloeosporioides Nara gc5: inhA-3 (L2FT05), L2GFD0, L2G6P3, inhA-4 (L2FSK4), inhA-0 (L2FW83) [Kumar 2021]
Natural substrates and products in Colletotrichum gloeosporioides Nara gc5: 2-oxopropanal + H2O -> (R)-lactate [Kumar 2021]

Protein in Denitrovibrio acetiphilus DSM 12809: Dacet_0311 (D4H2Q0) [Kumar 2021]
Natural substrates and products in Denitrovibrio acetiphilus DSM 12809: 2-oxopropanal + H2O -> (R)-lactate [Kumar 2021]

Protein in Gemella haemolysans ATCC 10379: GEMHA0001_0804 (C5NVZ3) [Kumar 2021]
Natural substrates and products in Gemella haemolysans ATCC 10379: 2-oxopropanal + H2O -> (R)-lactate [Kumar 2021]

Protein in Helicobacter bilis ATCC 43879: HRAG_00734 (C3XF88) [Kumar 2021]
Natural substrates and products in Helicobacter bilis ATCC 43879: 2-oxopropanal + H2O -> (R)-lactate [Kumar 2021]

Protein in Leptotrichia wadei F0279: U2PWT7 [Kumar 2021]
Natural substrates and products in Leptotrichia wadei F0279: 2-oxopropanal + H2O -> (R)-lactate [Kumar 2021]

Protein in Methanobacterium sp. Maddingley MBC34: K6TL78, K6TV48 [Kumar 2021]
Natural substrates and products in Methanobacterium sp. Maddingley MBC34: 2-oxopropanal + H2O -> (R)-lactate [Kumar 2021]

Protein in Mycoplasmopsis synoviae 53: MS53_0016 (Q4A733) [Kumar 2021]
Natural substrates and products in Mycoplasmopsis synoviae 53: 2-oxopropanal + H2O -> (R)-lactate [Kumar 2021]

Protein in Natrinema pellirubrum DSM 15624: C488_05853 (L0JNV0), C488_19867 (L0JFS2), C488_06290 (L0JL06) [Kumar 2021]
Natural substrates and products in Natrinema pellirubrum DSM 15624: 2-oxopropanal + H2O -> (R)-lactate [Kumar 2021]

Protein in Natronobacterium gregoryi ATCC 43098: Natgr_3108 (L0AMG1), Natgr_1373 (L0AGN5), Natgr_3589 (L0ALD9) [Kumar 2021]
Natural substrates and products in Natronobacterium gregoryi ATCC 43098: 2-oxopropanal + H2O -> (R)-lactate [Kumar 2021]

Protein in Natronococcus occultus SP4: Natoc_3614 (L0K220), Natoc_3715 (L0K4F7), Natoc_3642 (L0K5I0) [Kumar 2021]
Natural substrates and products in Natronococcus occultus SP4: 2-oxopropanal + H2O -> (R)-lactate [Kumar 2021]

Protein in Phaeodactylum tricornutum CCAP 1055/1: PHATRDRAFT_9266 (B7FPE0) [Kumar 2021]
Natural substrates and products in Phaeodactylum tricornutum CCAP 1055/1: 2-oxopropanal + H2O -> (R)-lactate [Kumar 2021]

Protein in Pseudanabaena biceps PCC 7429: Pse7429DRAFT_0882 (L8N6I4) [Kumar 2021]
Natural substrates and products in Pseudanabaena biceps PCC 7429: 2-oxopropanal + H2O -> (R)-lactate [Kumar 2021]

Protein in Pseudomonas sp. GM30: W6VVY7, W6VXU6, W6VXI4, W6VNQ8, W6VF67, W6VVW0, W6VRI9, W6VNC8, W6VT23, W6VR72 [Kumar 2021]
Natural substrates and products in Pseudomonas sp. GM30: 2-oxopropanal + H2O -> (R)-lactate [Kumar 2021]

Protein in Rhizobium sp. CF080: W6VYT4, W6VYG0 [Kumar 2021]
Natural substrates and products in Rhizobium sp. CF080: 2-oxopropanal + H2O -> (R)-lactate [Kumar 2021]

Protein in Schizosaccharomyces japonicus FY16936: SJAG_02106 (B6JZR1) [Kumar 2021]
Natural substrates and products in Schizosaccharomyces japonicus FY16936: 2-oxopropanal + H2O -> (R)-lactate [Kumar 2021]

Protein in Schizosaccharomyces pombe ATCC 24843: hsp3106 (Q10356), hsp3101 (O74914), hsp3102 (Q09675), hsp3103 (O43084), hsp3104 (Q10092), hsp3105 (Q09918) [Kumar 2021]
Natural substrates and products in Schizosaccharomyces pombe ATCC 24843: 2-oxopropanal + H2O -> (R)-lactate [Kumar 2021]

Protein in Spiroplasma chrysopicola DF-1: SCHRY_v1c05550 (R4U3R9) [Kumar 2021]
Natural substrates and products in Spiroplasma chrysopicola DF-1: 2-oxopropanal + H2O -> (R)-lactate [Kumar 2021]

Protein in Synechococcus sp. PCC 7502: K9SQE8 [Kumar 2021]
Natural substrates and products in Synechococcus sp. PCC 7502: 2-oxopropanal + H2O -> (R)-lactate [Kumar 2021]

Protein in Thalassiosira pseudonana CCMP1335: THAPSDRAFT_31785 (B8BUW9) [Kumar 2021]
Natural substrates and products in Thalassiosira pseudonana CCMP1335: 2-oxopropanal + H2O -> (R)-lactate [Kumar 2021]

Protein in Toxoplasma gondii ME49: TGME49_281490 (S8GP52) [Kumar 2021]
Natural substrates and products in Toxoplasma gondii ME49: 2-oxopropanal + H2O -> (R)-lactate [Kumar 2021]

Protein in Trypanosoma cruzi CL Brener: Tc00.1047053509047.40 (Q4D6D8), Tc00.1047053507927.60 (Q4D586) [Kumar 2021]
Natural substrates and products in Trypanosoma cruzi CL Brener: 2-oxopropanal + H2O -> (R)-lactate [Kumar 2021]

Protein in Vulcanisaeta distributa DSM 14429: Vdis_1896 (E1QNI0), Vdis_2370 (E1QR47) [Kumar 2021]
Natural substrates and products in Vulcanisaeta distributa DSM 14429: 2-oxopropanal + H2O -> (R)-lactate [Kumar 2021]

Protein in Winmispira thermophila ATCC 49972: E0RPI3 [Kumar 2021]
Natural substrates and products in Winmispira thermophila ATCC 49972: 2-oxopropanal + H2O -> (R)-lactate [Kumar 2021]

Protein in Escherichia coli MJF274: studied in [MacLean 1998]

References:
[Okado-Matsumoto 2000] Okado-Matsumoto, A.; Fridovich, I. The role of alpha,beta-dicarbonyl compounds in the toxicity of short chain sugars (2000), J. Biol. Chem., 275, 34853-34857.
[MacLean 1998] MacLean, M.J.; Ness, L.S.; Ferguson, G.P.; Booth, I.R. The role of glyoxalase I in the detoxification of methylglyoxal and in the activation of the KefB K+ efflux system in Escherichia coli (1998), Mol. Microbiol., 27, 563-571.
[Zhao 2014] Zhao, Q.; Su, Y.; Wang, Z.; Chen, C.; Wu, T.; Huang, Y. Identification of glutathione (GSH)-independent glyoxalase III from Schizosaccharomyces pombe (2014), BMC Evol. Biol., 14, 86.
[Kwon 2013] Kwon, K.; Choi, D.; Hyun, J.K.; Jung, H.S.; Baek, K.; Park, C. Novel glyoxalases from Arabidopsis thaliana (2013), FEBS J., 280, 3328-3339.
[Natkanska 2017] Natkanska, U.; Skoneczna, A.; Sienko, M.; Skoneczny, M. The budding yeast orthologue of Parkinsons disease-associated DJ-1 is a multi-stress response protein protecting cells against toxic glycolytic products (2017), Biochim. Biophys. Acta, 1864, 39-50 .
[Kim 2017] Kim, H.J.; Lee, K.Y.; Kwon, A.R.; Lee, B.J. Structural and functional studies of SAV0551 from Staphylococcus aureus as a chaperone and glyoxalase III (2017), Biosci. Rep., 37, BSR20171106 .
[Melvin 2017] Melvin, P.; Bankapalli, K.; DSilva, P.; Shivaprasad, P.V. Methylglyoxal detoxification by a DJ-1 family protein provides dual abiotic and biotic stress tolerance in transgenic plants (2017), Plant Mol. Biol., 94, 381-397 .
[Kumar 2021] Kumar, B.; Kaur, C.; Pareek, A.; Sopory, S.K.; Singla-Pareek, S.L. Tracing the evolution of plant glyoxalase III enzymes for structural and functional divergence (2021), Antioxidants (Basel), 10, 648.